Organism: Juniperus virginiana (Eastern redcedar) (Sabina virginiana)

Sub-pathway: 2-dehydro-3-deoxy-D-gluconate from pectin
Step 2 of 5: Pectate lyase 1, UniProt Q9LLT1, EC 4.2.2.2
  Eliminative cleavage of (1->4)-alpha-D-galacturonan to give oligosaccharides with 4-deoxy-alpha-D-galact-4-enuronosyl groups at their non-reducing ends.
  Cofactors: Ca(2+)
  Function: Has pectate lyase activity.

Pathway: pectin degradation (glycan metabolism) in Juniperus virginiana (Eastern redcedar) (Sabina virginiana).
